probable enoyl-CoA hydratase/isomerase (PA1748)

Organism: Pseudomonas aeruginosa PAO1
Location: Cytoplasmic
General function: metabolic process
Specific function: catalytic activity

Reactions
D-3-HYDROXYACYL-COA => Cis-2-enoyl-CoAs + Water
L-3-HYDROXYACYL-COA => TRANS-D2-ENOYL-COA + Water
Long-Chain-3S-Hydroxyacyl-CoAs => Long-Chain-Trans-23-Dehydroacyl-CoA + Water

Gene Ontology
Function: catalytic activity
Process: metabolic process